4-[(Hydroxymethyl)nitrosoamino]-1-(3-pyridinyl)-1-butanone (cpd20817) in ModelSEED biochemistry

formula C10H13N3O3, charge 0, mass 223.0; SMILES O=NN(CO)CCCC(=O)c1cccnc1; InChIKey DADWKWOJOMSGPK-UHFFFAOYSA-N

KEGG C19563

Formed in:
- NADPH + O2 + H+ + NNK (carcinogen) => H2O + NADP + 4-[(Hydroxymethyl)nitrosoamino]-1-(3-pyridinyl)-1-butanone (rxn16258, EC 1.14.14.1)
Consumed in:
- 4-[(Hydroxymethyl)nitrosoamino]-1-(3-pyridinyl)-1-butanone <=> Formaldehyde + 4-(Nitrosoamino)-1-(3-pyridinyl)-1-butanone (rxn16268)